CMP-3-deoxy-D-manno-octulosonate biosynthesis in Shigella flexneri

Class: Nucleotide-sugar biosynthesis

Sub-pathway: CMP-3-deoxy-D-manno-octulosonate from 3-deoxy-D-manno-octulosonate and CTP
Step 1 of 1: 3-deoxy-manno-octulosonate cytidylyltransferase, gene kdsB (SF0914), UniProt Q83LN8, EC 2.7.7.38
  3-deoxy-alpha-D-manno-oct-2-ulosonate + CTP = CMP-3-deoxy-beta-D-manno-octulosonate + diphosphate [RHEA:23448]
  Location: Cytoplasm
  Evidence for the pathway: by sequence model
